Disease: Infantile progressive bulbar palsy
KEGG disease H00841
Category: Neurodegenerative disease

Infantile progressive bulbar palsy is a rare neurological disorder that occurs in children. Infantile progressive bulbar palsy presents as following two forms. The Brown-Vialetto-Van Laere syndrome (BVVLS) is characterized by progressive pontobulbar palsy associated with sensorineural deafness. The same clinical presentation without deafness is also known as Fazio Londe disease. Both are caused by mutation in the RFT2 gene.

[Genes]
* RFT2 (solute carrier family 52 member 3)

[Subgroups]
* Brown-Vialetto-Van Laere syndrome (BVVLS)
* Fazio-Londe disease

[Classification]
* Human diseases in ICD-11 classification > 08 Diseases of the nervous system > Motor neuron diseases or related disorders > 8B60  Motor neuron disease

[Comment]
* See also H01903 Brown-Vialetto-Van Laere syndrome.

[Cross-references]
* ICD-11: 8B60.Y
* OMIM: 211500

[References]
* Voudris KA et al. Infantile progressive bulbar palsy with deafness. Brain Dev 24:732-5 (2002) doi:10.1016/S0387-7604(02)00085-2
* Bosch AM et al. Brown-Vialetto-Van Laere and Fazio Londe syndrome is associated with a riboflavin transporter defect mimicking mild MADD: a new inborn error of metabolism with potential treatment. J Inherit Metab Dis 34:159-64 (2011) doi:10.1007/s10545-010-9242-z
